EC 1.1.99.9: pyridoxine 5-dehydrogenase

Reaction catalysed:
- pyridoxine + A = isopyridoxal + AH2
Other names: pyridoxol 5-dehydrogenase
Class: Oxidoreductases (EC 1.-.-.-) > Acting on the CH-OH group of donors (EC 1.1.-.-) > With other acceptors (EC 1.1.99.-)
Rhea reactions: pyridoxine + A = isopyridoxal + AH2 (RHEA:14497)
